Text mining of the figure suggests these Homo sapiens genes: IL6, HNF1A, MEF2D, YAP1, LATS2, HNF4A, TNF, CCNG1, SMAD2, SMAD3, TGFB1, SP1, ZEB1, EZH2, CDH2, DNMT1, RUNX3, ZBTB10, SP3, NOX4, SP4, KDM5A, DNMT3A, TERT, PARP1, MYD88, HDAC2, NFE2L2
Text mining of the figure suggests these Mus musculus genes: Il6, Hnf1a, Mef2d, Yap1, Lats2, Hnf4a, Tnf, Ccng1, Smad2, Smad3, Tgfb1, Sp1, Zeb1, Ezh2, Cdh2, Dnmt1, Runx3, Zbtb10, Sp3, Nox4, Sp4, Kdm5a, Dnmt3a, Tert, Parp1, Myd88, Myc, Ccnd1, Hdac2, Nfe2l2

Caption: The major cancer prevention pathways of triterpenoids involved in cell proliferation and migration, oxidative stress balance, inflammation, apoptosis, cell cycle progression and angiogenesis are represented in these signaling pathways. In each cancer model, the mechanism reported in the literatures are depicted by solid lines. The pathways and interactions determined using Ingenuity Pathway Analysis (IPA) are depicted by dash lines as potential pathways to be investigated in future research. The epigenetic regulators and mechanisms are highlighted in blue.
Paper: Epigenetics/Epigenomics of Triterpenoids in Cancer Prevention and in Health. Shanyi Li, et al. Biochem Pharmacol. ;175:113890-113890. PMC7174132, F1
Pathway figure: Epigenetics/Epigenomics of Triterpenoids in Cancer Prevention and in Health
